Complex: FIF-FGR2 complex
Species: Homo sapiens
Database: CORUM
Functions: protein binding
Purification: two hybrid; coimmunoprecipitation
Reference: PMID 11075807

Subunits (2):
- API5 (apoptosis inhibitor 5): Apoptosis inhibitor 5
- FGF2 (fibroblast growth factor 2): Fibroblast growth factor 2
